Prkci, protein kinase C, iota (Rattus norvegicus)
=================================================

Lipid-related gene in the LIPID MAPS Proteome Database (LMP012804). Gene ID 84006. UniProt F1M7Y5.

Synonyms: Pkcl;
Alternate names: protein kinase C iota type; nPKC-iota; aPKC-lambda/iota; protein kinase C, lambda; atypical protein kinase C-lambda/iota;
Map Location: 2q24
EC Number: 2.7.11.13
Summary: member of the atypical subgroup of PKCs that do not contain the calcium binding domain and possess only one cysteine-rich region; plays a critical role in controlling cell growth and cell survival; enhances Rab2-mediated vesicle budding [RGD, Feb 2006]
Catalytic Activity: ATP + a protein = ADP + a phosphoprotein.
Enzyme Regulation: Atypical PKCs (PRKCI and PRKCZ) exhibit an elevated basal enzymatic activity (that may be due to the interaction with SMG1 or SQSTM1) and are not regulated by diacylglycerol, phosphatidylserine, phorbol esters or calcium ions. Two specific sites, Thr-412 (activation loop of the kinase domain) and Thr-564 (turn motif), need to be phosphorylated for its full activation. Might also be a target for novel lipid activators that are elevated during nutrient-stimulated insulin secretion (By similarity)
Function: Calcium- and diacylglycerol-independent serine/ threonine-protein kinase that plays a general protective role against apoptotic stimuli, is involved in NF-kappa-B activation, cell survival, differentiation and polarity, and contributes to the regulation of microtubule dynamics in the early secretory pathway. Is necessary for BCR-ABL oncogene-mediated resistance to apoptotic drug in leukemia cells, protecting leukemia cells against drug-induced apoptosis. In cultured neurons, prevents amyloid beta protein-induced apoptosis by interrupting cell death process at a very early step. In glioblastoma cells, may function downstream of phosphatidylinositol 3-kinase (PI3K) and PDPK1 in the promotion of cell survival by phosphorylating and inhibiting the pro-apoptotic factor BAD. Can form a protein complex in non- small cell lung cancer (NSCLC) cells with PARD6A and ECT2 and regulate ECT2 oncogenic activity by phosphorylation, which in turn promotes transformed growth and invasion. In response to nerve growth factor (NGF), acts downstream of SRC to phosphorylate and activate IRAK1, allowing the subsequent activation of NF-kappa-B and neuronal cell survival. Functions in the organization of the apical domain in epithelial cells by phosphorylating EZR. This step is crucial for activation and normal distribution of EZR at the early stages of intestinal epithelial cell differentiation. Forms a protein complex with LLGL1 and PARD6B independently of PARD3 to regulate epithelial cell polarity. Plays a role in microtubule dynamics in the early secretory pathway through interaction with RAB2A and GAPDH and recruitment to vesicular tubular clusters (VTCs). In human coronary artery endothelial cells (HCAEC), is activated by saturated fatty acids and mediates lipid-induced apoptosis. Downstream of PI3K is required for insulin-stimulated glucose transport. Activates RAB4A and promotes its association with KIF3A which is required for the insulin- induced SLC2A4/GLUT4 translocation in adipocytes. Is essential in early embryogenesis and development of differentiating photoreceptors by playing a role in the establishment of epithelial and neuronal polarity (By similarity)
Ptm: Phosphorylation at Thr-412 in the activation loop is not mandatory for activation (By similarity). Upon neuronal growth factor (NGF) stimulation, phosphorylated by SRC at Tyr-265, Tyr- 280 and Tyr-334. Phosphorylation at Tyr-265 facilitates binding to KPNB1/importin-beta regulating entry of PRKCI into the nucleus. Phosphorylation on Tyr-334 is important for NF-kappa-B stimulation
Similarity: Belongs to the protein kinase superfamily. AGC Ser/Thr protein kinase family. PKC subfamily
Similarity: Contains 1 AGC-kinase C-terminal domain
Similarity: Contains 1 OPR domain
Similarity: Contains 1 phorbol-ester/DAG-type zinc finger
Similarity: Contains 1 protein kinase domain
Subcellular Location: Cytoplasm . Membrane {ECO:0000250}. Endosome . Nucleus . Note=Transported into the endosome through interaction with SQSTM1/p62. After phosphorylation by SRC, transported into the nucleus through interaction with KPNB1. Colocalizes with CDK7 in the cytoplasm and nucleus. Transported to vesicular tubular clusters (VTCs) through interaction with RAB2A.
Subunit: Forms a complex with SQSTM1 and MP2K5 (By similarity). Interacts directly with SQSTM1 (Probable). Interacts with IKBKB. Interacts with PARD6A, PARD6B and PARD6G. Part of a quaternary complex containing aPKC, PARD3, a PARD6 protein (PARD6A, PARD6B or PARD6G) and a GTPase protein (CDC42 or RAC1). Part of a complex with LLGL1 and PARD6B. Interacts with ADAP1/CENTA1. Interaction with SMG1, through the ZN-finger domain, activates the kinase activity. Interacts with CDK7. Forms a complex with RAB2A and GAPDH involved in recruitment onto the membrane of vesicular tubular clusters (VTCs). Interacts with ECT2 ('Thr-359' phosphorylated form) (By similarity)
KEGG pathways: Endocytosis; Hippo signaling pathway; Insulin signaling pathway; Platelet activation; Rap1 signaling pathway; Tight junction
Reactome pathways: Cell junction organization; Cell-Cell communication; Cell-cell junction organization; Signal Transduction; Signalling by NGF; Tight junction interactions; p75 NTR receptor-mediated signalling; p75NTR recruits signalling complexes; p75NTR signals via NF-kB
GO function: ATP binding (IDA); phospholipid binding (IEA); protein domain specific binding (IPI); protein kinase C activity (IDA); protein kinase activity (ISS); zinc ion binding (IEA)
GO process: Golgi vesicle budding (IDA); actin filament organization (IEA); cell migration (IMP); cell-cell junction organization (IEA); cellular protein localization (IMP); cellular response to insulin stimulus (IMP); establishment of apical/basal cell polarity (IEA); eye photoreceptor cell development (IEA); intracellular signal transduction (IEA); negative regulation of glial cell apoptotic process (ISS); negative regulation of neuron apoptotic process (ISS); positive regulation of NF-kappaB transcription factor activity (ISS); positive regulation of endothelial cell apoptotic process (ISS); positive regulation of establishment of protein localization to plasma membrane (IEA); positive regulation of glial cell proliferation (ISS); positive regulation of glucose import (IEA); positive regulation of neuron projection development (ISS); protein phosphorylation (IDA); response to interleukin-1 (IMP); response to peptide hormone (IDA)
GO component: Golgi membrane (IDA); Schmidt-Lanterman incisure (IEA); apical plasma membrane (IEA); cell leading edge (IDA); cytosol (ISS); endosome (IEA); extracellular vesicular exosome (IEA); intercellular bridge (IEA); microtubule cytoskeleton (IEA); nucleus (ISS); plasma membrane (IDA); protein complex (IDA)
Domains: AGC-kinase, C-terminal; Diacylglycerol/phorbol-ester binding; Phox/Bem1p; Protein kinase C; Protein kinase C-like, phorbol ester/diacylglycerol-binding domain; Protein kinase domain; Protein kinase, ATP binding site; Protein kinase, C-terminal; Protein kinase-like domain; Serine/threonine-protein kinase, active site; Serine/threonine/dual specificity protein kinase, catalytic domain